# TPP regulon

Organism: Haemophilus somnus 2336
Source: RegPrecise 3
Regulator type: RNA regulatory element
Size: 3 genes in 1 operons
Method: comparative genomics reconstruction; positions are relative to the first gene's start codon

Regulated operons:
- thiB-thiP-thiQ. Element: TCCGACTTAGTCGGG... at -156 (score 64.8). Genes: thiB (HSM_1488): Thiamin ABC transporter, substrate-binding component; thiP (HSM_1487): Thiamin ABC transporter, transmembrane component; thiQ (HSM_1486): Thiamin ABC transporter, ATPase component.

Biological process: Thiamine biosynthesis
Effector: Thiamine pyrophosphate
Regulator family: RF00059
Regulog: TPP - Pasteurellales
